REH1 (SGD:S000004379)
GO-CAM causal activity model. Organism: Saccharomyces cerevisiae S288C.

Annotated activities:
- REH1 has ribosomal large subunit binding; part of ribosomal large subunit biogenesis [PMID 19433447, PMID 39900920]
- REH1 has zinc ion binding [PMID 30358795]
Other statements:
- REH1 (located in cytoplasm) [PMID 14562095]